Organism: Escherichia coli
Category: Metabolite Pathway / Metabolic

Summary:
Most bacteria, including Escherichia coli, are composed of murein which protects and stabilizes the cell wall. Over half of the murein is broken down by Escherichia coli and recycled for the next generation. The main muropeptide is GlcNAc-anhydro-N-acetylmuramic acid (anhMurNAc)-l-Ala-γ-d-Glu-meso-Dap-d-Ala which enters the cytoplasm by AmpG protein. The peptide is then released from the muropeptide. 1,6-Anhydro-N-acetylmuramic acid (anhMurNAc) is recycled by its conversion to N-acetylglucosamine-phosphate (GlcNAc-P). The sugar is phosphorylated by anhydro-N-acetylmuramic acid kinase (AnmK) to produce MurNAc-P. Etherase cleaves MurNAc-P to produce N-acetyl-D-glucosamine 6-phosphate. The product can undergo further degradation or be recycled into peptidoglycan monomers. The pathway's final product is a peptidoglycan biosynthesis precursor, UDP-N-acetyl-α-D-muramate. The enzyme muropeptide ligase (mpl), attaches the recovered Ala-Glu-DAP tripeptide to the precursor UDP-N-acetyl-α-D-muramate to return to the peptide to the peptidoglycan biosynthetic pathway to synthesize the cell wall.

Reactions:
1. Transport: GlcNAc-1,6-anhMurNAc-L-Ala-?-D-Glu-DAP-D-Ala [Periplasmic Space] + Hydrogen Ion [Periplasmic Space] => Hydrogen Ion [Cytosol] + GlcNAc-1,6-anhMurNAc-L-Ala-?-D-Glu-DAP-D-Ala [Cytosol]; transporter: Protein AmpG (ampG)
2. Water + GlcNAc-1,6-anhMurNAc-L-Ala-?-D-Glu-DAP-D-Ala => L-Ala-γ-D-Glu-DAP-D-Ala + N-acetyl-β-D-glucosamine(anhydrous)-N-acetylmuramate; catalyst: N-acetylmuramoyl-L-alanine amidase AmiD (amiD), 1,6-anhydro-N-acetylmuramyl-L-alanine amidase AmpD (ampD); EC 3.5.1.28
3. Water + N-acetyl-β-D-glucosamine(anhydrous)-N-acetylmuramate => N-Acetyl-D-glucosamine + 1,6-anhydro-N-acetyl-β-muramate; catalyst: Beta-hexosaminidase (nagZ); EC 3.2.1.52
4. Water + 1,6-anhydro-N-acetyl-β-muramate + Adenosine triphosphate => Adenosine diphosphate + Hydrogen Ion + N-Acetylmuramate 6-phosphate; catalyst: Anhydro-N-acetylmuramic acid kinase (anmK)
5. Water + N-Acetylmuramate 6-phosphate <=> N-Acetyl-D-Glucosamine 6-Phosphate + D-Lactic acid; catalyst: N-acetylmuramic acid 6-phosphate etherase (murQ)
6. N-Acetyl-D-Glucosamine 6-Phosphate + Water => D-glucosamine 6-phosphate + Acetic acid; catalyst: N-acetylglucosamine-6-phosphate deacetylase (nagA)
7. D-glucosamine 6-phosphate <=> Glucosamine-1P; catalyst: Phosphoglucosamine mutase (glmM)
8. Acetyl-CoA + Glucosamine-1P => N-Acetyl-glucosamine 1-phosphate + Coenzyme A + Hydrogen Ion; catalyst: fused N-acetylglucosamine-1-phosphate uridyltransferase and glucosamine-1-phosphate acetyltransferase (glmU); EC 2.7.7.23
9. N-Acetyl-glucosamine 1-phosphate + Hydrogen Ion + Uridine triphosphate => Uridine diphosphate-N-acetylglucosamine + diphosphate; catalyst: fused N-acetylglucosamine-1-phosphate uridyltransferase and glucosamine-1-phosphate acetyltransferase (glmU)

Linked pathways:
Lipopolysaccharide Biosynthesis (SMP0000851) via fused N-acetylglucosamine-1-phosphate uridyltransferase and glucosamine-1-phosphate acetyltransferase; N-Acetylneuraminate, N-Acetylmannosamine, and N-Acetylglucosamine Degradation (SMP0002044) via D-glucosamine 6-phosphate

Proteins:
Bifunctional protein glmU (glmU, P0ACC7); N-acetylglucosamine-6-phosphate deacetylase (nagA, P0AF18); 1,6-anhydro-N-acetylmuramyl-L-alanine amidase AmpD (ampD, P13016); Beta-hexosaminidase (nagZ, P75949); N-acetylmuramoyl-L-alanine amidase AmiD (amiD, P75820); Phosphoglucosamine mutase (glmM, P31120); N-acetylmuramic acid 6-phosphate etherase (murQ, P76535); Protein AmpG (ampG, P0AE16); Anhydro-N-acetylmuramic acid kinase (anmK, P77570)

Metabolites:
1,6-anhydro-N-acetyl-β-muramate; Acetic acid; Acetyl-CoA; Adenosine diphosphate; Adenosine triphosphate; Coenzyme A; D-Lactic acid; D-glucosamine 6-phosphate; GlcNAc-1,6-anhMurNAc-L-Ala-?-D-Glu-DAP-D-Ala; Glucosamine-1P; Hydrogen Ion; L-Ala-γ-D-Glu-DAP-D-Ala; N-Acetyl-D-Glucosamine 6-Phosphate; N-Acetyl-D-glucosamine; N-Acetyl-glucosamine 1-phosphate; N-Acetylmuramate 6-phosphate; N-acetyl-β-D-glucosamine(anhydrous)-N-acetylmuramate; Uridine diphosphate-N-acetylglucosamine; Uridine triphosphate; Water; diphosphate

References:
PMID 3891732, PMID 15901686, PMID 8905232, PMID 9278503, PMID 16738553, PMID 20036252, PMID 2691840, PMID 2607970, PMID 9097039, PMID 9205837, PMID 9143339, PMID 16630633, PMID 2668691, PMID 8244950, PMID 8407787, PMID 8083170, PMID 6395859

Pathway: 1,6-Anhydro-N-acetylmuramic Acid Recycling (SMP0002076, PW002064)